GPIb-IX complex on platelets: insight into its novel physiological functions affecting immune surveillance, hepatic thrombopoietin generation, platelet clearance and its relevance for cancer development and metastasis
The GPIb-IX complex on platelets: insight into its novel physiological functions affecting immune surveillance, hepatic thrombopoietin generation, platelet clearance and its relevance for cancer development and metastasis. Gerd Bendas, et al. Exp Hematol Oncol. 2022;11:19. PMC8976409, F2

GPIb-IX and protease-activated receptor-1 (PAR-1) signaling cooperation. GPIbα and PAR-1 reveal a mutual dependence for platelet activation by low thrombin concentrations. For full platelet activation, PAR-1 signaling and simultaneously a GPIb-IX–specific 14-3-3–Rac1–LIMK1 signaling pathway activation are required

Candidate Homo sapiens genes, from OCR of the figure and alias matching: NR1I2, JTB, GP1BA, RAC1, RNASE1, GP9, LIMK1
